Mutator mutT protein (mutT, b0099, UniProt P08337); also called 7,8-dihydro-8-oxoguanine-triphosphatase, 8-oxo-dGTPase, dGTP pyrophosphohydrolase

Organism: Escherichia coli K-12 MG1655
EC: 3.6.1.55
Location: Cytoplasmic
General function: Replication, recombination and repair
Specific function: Involved in the GO system responsible for removing an oxidatively damaged form of guanine (7,8-dihydro-8-oxoguanine) from DNA and the nucleotide pool. 8-oxo-dGTP is inserted opposite dA and dC residues of template DNA with almost equal efficiency thus leading to A.T to G.C transversions. MutT specifically degrades 8-oxo-dGTP to the monophosphate

Reactions
8-oxo-dGTP + Water => Hydrogen ion + 8-oxo-dGMP + Pyrophosphate

Metabolites
2'-Deoxyguanosine 5'-monophosphate; 8-oxo-dGMP; 8-oxo-dGTP; dGTP; Dihydroneopterin monophosphate; Dihydroneopterin triphosphate; Guanosine monophosphate; Guanosine triphosphate; Hydrogen ion; Pyrophosphate; Water

Gene Ontology
Function: 8-oxo-7,8-dihydroguanosine triphosphate pyrophosphatase activity; catalytic activity; hydrolase activity; hydrolase activity, acting on acid anhydrides; hydrolase activity, acting on acid anhydrides, in phosphorus-containing anhydrides; nucleoside-triphosphate diphosphatase activity; pyrophosphatase activity
Process: cellular macromolecule metabolic process; DNA metabolic process; DNA repair; macromolecule metabolic process; metabolic process

References
PMID 7578113, PMID 3033442, PMID 3288626, PMID 1851162, PMID 9278503, PMID 8202364, PMID 16738553, PMID 9063868, PMID 1309939, PMID 19864691, PMID 2841285, PMID 1630901